M6A on apoptosis
N6-methyladenosine (m6A) modification in inflammation: a bibliometric analysis and literature review. Zewen Li, et al. PeerJ. 2024;12(NA). PMC11648684, F8

Apoptosis includes extrinsic, intrinsic, and perforin/granzyme pathways mediated by T cells, all three of which ultimately intersect on the same executive pathway. METTL3 and FTO directly regulate the expression of pro-apoptotic proteins BAK and BAX, and anti-apoptotic proteins BCL-2 and BCL-XL, as well as caspases3, etc. METTL3, FTO, and YTHDF3, IGF2BP2 can also affect apoptosis by regulating the expression of certain genes. Created with BioRender.com

Possible Homo sapiens genes, matched automatically to the figure's text: METTL3, FTO, BAX, YTHDF1, MYC, PTEN, YTHDF3, MCU, IGF2BP2
